RHEA:12156: 2-glutathionyl-2-methylbut-3-en-1-ol dehydrogenase

Enzyme classification: EC 1.1.1.398, 2-glutathionyl-2-methylbut-3-en-1-ol dehydrogenase
Equation: 2-glutathionyl-2-methylbut-3-en-1-ol + 2 NAD(+) + H2O = 2-glutathionyl-2-methylbut-3-enoate + 2 NADH + 3 H(+)
Left side:
- 2-glutathionyl-2-methylbut-3-en-1-ol [S-(1-hydroxy-2-methylbut-3-en-2-yl)glutathione(1−)]: CHEBI:131718; formula C15H24N3O7S, charge -1; SMILES C=CC(C)(CO)SC[C@H](NC(=O)CC[C@H]([NH3+])C(=O)[O-])C(=O)NCC(=O)[O-]
- H2O [water]: CHEBI:15377; formula H2O, charge 0; SMILES O
- 2 x NAD(+) [NAD(1−)]: CHEBI:57540; formula C21H26N7O14P2, charge -1; SMILES NC(=O)c1ccc[n+]([C@@H]2O[C@H](COP(=O)([O-])OP(=O)([O-])OC[C@H]3O[C@@H](n4cnc5c(N)ncnc54)[C@H](O)[C@@H]3O)[C@@H](O)[C@H]2O)c1
Right side:
- 2-glutathionyl-2-methylbut-3-enoate [S-(2-carboxy-2-methylbut-3-en-2-yl)glutathione(2−)]: CHEBI:131797; formula C15H21N3O8S, charge -2; SMILES C=CC(C)(SC[C@H](NC(=O)CC[C@H]([NH3+])C(=O)[O-])C(=O)NCC(=O)[O-])C(=O)[O-]
- 2 x NADH [NADH(2−)]: CHEBI:57945; formula C21H27N7O14P2, charge -2; SMILES NC(=O)C1=CN([C@@H]2O[C@H](COP(=O)([O-])OP(=O)([O-])OC[C@H]3O[C@@H](n4cnc5c(N)ncnc54)[C@H](O)[C@@H]3O)[C@@H](O)[C@H]2O)C=CC1
- 3 x H(+) [hydron]: CHEBI:15378; formula H, charge 1; SMILES [H+]
Reaction SMILES (left to right): C=CC(C)(CO)SC[C@H](NC(=O)CC[C@H]([NH3+])C(=O)[O-])C(=O)NCC(=O)[O-].NC(=O)C1=CC=C[N+]([C@@H]2O[C@H](COP(=O)([O-])OP(=O)([O-])OC[C@H]3O[C@@H](N4C=NC5=C4N=CN=C5N)[C@H](O)[C@@H]3O)[C@@H](O)[C@H]2O)=C1.NC(=O)C1=CC=C[N+]([C@@H]2O[C@H](COP(=O)([O-])OP(=O)([O-])OC[C@H]3O[C@@H](N4C=NC5=C4N=CN=C5N)[C@H](O)[C@@H]3O)[C@@H](O)[C@H]2O)=C1.[H]O[H]>>C=CC(C)(SC[C@H](NC(=O)CC[C@H]([NH3+])C(=O)[O-])C(=O)NCC(=O)[O-])C(=O)[O-].NC(=O)C1=CN([C@@H]2O[C@H](COP(=O)([O-])OP(=O)([O-])OC[C@H]3O[C@@H](N4C=NC5=C4N=CN=C5N)[C@H](O)[C@@H]3O)[C@@H](O)[C@H]2O)C=CC1.NC(=O)C1=CN([C@@H]2O[C@H](COP(=O)([O-])OP(=O)([O-])OC[C@H]3O[C@@H](N4C=NC5=C4N=CN=C5N)[C@H](O)[C@@H]3O)[C@@H](O)[C@H]2O)C=CC1.[H+].[H+].[H+]
Status: approved, chemically balanced.
Cross-references: MetaCyc RXN-17599
Comment: Multi-step reaction: RHEA:49604 and RHEA:49608.

Enzymes curated in Swiss-Prot (1 proteins, 1 organisms):
- Rhodococcus sp. (strain AD45): isoH, 1-hydroxy-2-glutathionyl-2-methyl-3-butene dehydrogenase (Q9RBP5; experimental; PMID:10094686)

Literature: PMID:10094686
